Cortisol (cpd00546) in ModelSEED biochemistry

formula C21H30O5, charge 0, mass 362.0; SMILES C[C@]12CCC(=O)C=C1CC[C@@H]1[C@@H]2[C@@H](O)C[C@@]2(C)[C@H]1CC[C@]2(O)C(=O)CO; InChIKey JYGXADMDTFJGBT-VWUMJDOOSA-N

Synonyms: (11beta)-11,17,21-trihydroxypregn-4-ene-3,20-dione; 11beta,17,21-trihydroxypregn-4-ene-3,20-dione; 11beta,17alpha,21-Trihydroxy-4-pregnene-3,20-dione; 11beta,17alpha,21-trihydroxy-4-pregnene-3,20-dione; 11beta-cortisol; 11beta-hydrocortisone; 17-hydroxycorticosterone; 4-pregnen-11beta,17alpha,21-triol-3,20-dione

KEGG C00735; MetaCyc CORTISOL; ChEBI 17650; BiGG crtsl

Formed in:
- NADP + 5beta-Pregnane-11beta,17alpha,21-triol-3,20-dione <=> NADPH + H+ + Cortisol (rxn02039, EC 1.3.1.3)
- O2 + 21-Deoxycortisol + AH2 <=> H2O + Cortisol + A (rxn06261, EC 1.14.99.10)
- O2 + 2 H+ + Cortodoxone + Reducedferredoxin <=> H2O + Cortisol + Oxidizedferredoxin (rxn06262, EC 1.14.15.4)
- 4-Androsten-11beta-ol-3,17-dione => Cortisol (rxn15896)
- NADPH + O2 + H+ + Cortodoxone => H2O + NADP + Cortisol (rxn26986, EC 1.14.15.4)
- O2 + 2 H+ + Cortodoxone + 2 Reduced-adrenal-ferredoxins <=> H2O + Cortisol + 2 Oxidized-adrenal-ferredoxins (rxn45455)
- O2 + 2 H+ + Cortodoxone + 2 Reduced adrenodoxin <=> H2O + Cortisol + 2 Oxidized adrenodoxin (rxn52213)
Consumed in:
- NAD + Cortisol <=> NADH + H+ + Cortisone (rxn02034, EC 1.1.1.-)
- NADP + Cortisol <=> NADPH + H+ + Cortisone (rxn02035, EC 1.1.1.-, 1.1.1.146)
- Acetyl-CoA + Cortisol <=> CoA + Cortell (rxn02036, EC 2.3.1.27)
- 3-phosphoadenylylsulfate + Cortisol <=> Adenosine 3-5-bisphosphate + H+ + Cortisol 21-sulfate (rxn02037, EC 2.8.2.18)
- NADH + H+ + Cortisol <=> NAD + 11beta,17alpha,21-Trihydroxypregnenolone (rxn02038, EC 1.1.1.145, 5.3.3.1)
- NADPH + H+ + Cortisol <=> NADP + 11beta,17alpha,21-Trihydroxypregnenolone (rxn02040, EC 1.1.1.145, 5.3.3.1)
- NADH + H+ + Cortisol <=> NAD + 20alpha-dihydrocortisol (rxn47215)
- NAD + Cortisol <=> NADH + H+ + 11beta,17alpha-dihydroxypregn-4-ene-3,20,21-trione (rxn51474)
- O2 + Cortisol + reduced [NADPH--hemoprotein reductase] <=> H2O + H+ + 6beta-hydroxycortisol + oxidized [NADPH--hemoprotein reductase] (rxn53975)
- NADPH + H+ + Cortisol <=> NADP + 20beta-dihydrocortisol (rxn56880)